Measured equilibrium constants and enthalpies of enzyme-catalysed reactions
D-fructose 1,6-bisphosphate(aq) = 2 glycerone phosphate(aq)
  Meyerhof O.; Lohmann K.; Biochem. Z.; 275 430 (1935). Method: calorimetry. Buffer: phosphate.
  - ΔH 58 kJ/mol, T 293.15 K
  - ΔH 64 kJ/mol, T 313.15 K

Thermodynamics of the reactions of fructose-biphosphate aldolase and triose-phosphate isomerase (EC 4.1.2.13 & 4.1.2.13), NIST TECRDB.